Transcription factor: HDAC5 (histone deacetylase 5)
Species: Homo sapiens
Database: OmniPath curated transcription factor targets

Targets, with the resources that list them (8):
- FGF2 (fibroblast growth factor 2): CollecTRI, TRRUST; PMID 19351956
- IGF2 (insulin like growth factor 2): CollecTRI, TRRUST; PMID 19666599
- MEF2A (myocyte enhancer factor 2A): CollecTRI, TRRUST; PMID 10748098, 15194749
- SLC2A1 (solute carrier family 2 member 1): CollecTRI, TRRUST; PMID 22991226
- SLC2A4 (solute carrier family 2 member 4): CollecTRI, TRRUST; PMID 22991226, 23899560
- SLIT2 (slit guidance ligand 2): CollecTRI, TRRUST; PMID 19351956
- WT1 (WT1 transcription factor): CollecTRI, TRRUST; PMID 18064385
- YY1 (YY1 transcription factor): CollecTRI, TRRUST; PMID 18632988
